EC 2.2.1.15: 6-deoxy-6-sulfo-D-fructose transketolase

Reaction catalysed:
- 6-deoxy-6-sulfo-D-fructose + D-glyceraldehyde 3-phosphate = 4-deoxy-4-sulfo-D-erythrose + D-xylulose 5-phosphate
- 4-deoxy-4-sulfo-D-erythrulose + D-glyceraldehyde 3-phosphate = sulfoacetaldehyde + D-xylulose 5-phosphate
Other names: 6-deoxy-6-sulfo-erythrulose transketolase
Comments:
- The enzyme, characterized from the bacterium Clostridium sp. MSTE9, is involved in a D-sulfoquinovose degradation pathway.
Class: Transferases (EC 2.-.-.-) > Transferring aldehyde or ketonic groups (EC 2.2.-.-) > Transketolases and transaldolases (EC 2.2.1.-)
Rhea reactions: 6-deoxy-6-sulfo-D-fructose + D-glyceraldehyde 3-phosphate = 4-deoxy-4-sulfo-D-erythrose + D-xylulose 5-phosphate (RHEA:70803); 4-deoxy-4-sulfo-D-erythrulose + D-glyceraldehyde 3-phosphate = sulfoacetaldehyde + D-xylulose 5-phosphate (RHEA:70811)
Cofactors recorded on its proteins: thiamine diphosphate (2)

Swiss-Prot proteins (2 in 1 organisms):
- Clostridium sp. (strain MSTE9): sqwG (J0MXK0), sqwH (J1H0Z7)
